# SO1758 regulon

Organism: Shewanella loihica PV-4
Source: RegPrecise 3
Regulator type: Transcription factor
Regulation mode: repressor
Size: 1 genes in 1 operons
Method: comparative genomics reconstruction; positions are relative to the first gene's start codon

Regulated operons:
Operon SO1756
  Site: ACTGACACTAGGCTGTCAGT at -105 (score 6.5)
  SO1756 (Shew_2543): Glyoxalase family protein

Regulator family: [Other]
Regulator locus tag: Shew_2541
Regulog: SO1758 - Shewanellaceae
